4-Carboxy-4`-Sulfoazobenzene: biotransformation pathway (enviPath, EAWAG-BBD)

The following pathway describes the metabolic breakdown of 4-Carboxy-4`-Sulfoazobenzene utilizing a bacterial strain (S5) adapted from Hydrogenophaga palleronii S1. Though it is generally thought that azo dyes are degraded only anaerobically, there have been recent reports to suggest otherwise. This is the first aerobic bacterial stain reported to utilize an azo dye as its sole source of carbon and energy ([http://www.ncbi.nlm.nih.gov/pubmed/9603860|Blumel et al., 1998]). In the first step of the pathway, the S5 strain cleaves 4-Carboxy-4`-Sulfoazobenze aerobically to 4-aminobenzoate and 4-aminobenzenesulfonate. These compounds are then degraded by previously determined metabolic pathways.